Caption: Eicosanoid pathway Activation of PLA2 results in release of arachidonic acid from membrane phospholipids. This free arachidonic acid can be metabolized to a family of over 30 distinct bioactive lipids. These molecules are released from cells and act in an autocrine or paracrine fashion by binding to specific receptors.
Paper: Eicosanoids in Cancer: New Roles in Immunoregulation. Amber M. Johnson, et al. Front Pharmacol. 2020;11:595498. PMC7751756, F1
Pathway figure: Eicosanoid pathway Activation of PLA2 results in release of arachidonic acid from membrane phospholipids
